Working models on the roles of the phosphorylation of the ARR proteins in cytokinin-responsive gene regulation in Arabidopsis
Phosphorylation of A-Type ARR to function as negative regulator of cytokinin signal transduction. Jungmook Kim. Plant Signal Behav. 2008 May;3(5):348-350. PMC2634280, F1

Working models on the roles of the phosphorylation of the ARR proteins in cytokinin-responsive gene regulation in Arabidopsis. In cytokinin signaling, the receiver domain of B-type ARRs is phosphorylated by AHPs that acquire the phosphoryl groups from the AHK sensor kinases. It is hypothesized that B-type ARRs undergo conformational changes upon phosphorylation on the receiver domain, allowing formation of a functional dimer of B-type ARR that binds to the promoter regions of the cytokinin-inducible genes including A-type ARR genes. Model 1 proposes squelching mechanism of AHPs by phosphorylated ARRs, preventing interaction between AHPs and B-type ARRs. Model 2 proposes formation of the inactive heterodimer of B-type ARR and A-type ARR by protein-protein interaction mediated by their highly conserved receiver domains that are phosphorylated. Refer to text for detailed descriptions. Red dotted lines indicate negative feedback inhibitory pathway. RD, receiver domain; BD, DNA binding domain; AD, transcriptional activation domain; H, histidine residue for accepting phosphoryl group; D, aspartic acid residue for accepting phosphoryl group; Pi, phosphoryl goup.
